Caption: Glycoengineering mAbs for enhanced sialylation and glycan-targeted ADC production. (A) Cells can be supplemented with ManNAc or analogs (e.g., Ac4ManNAc or 1,3,4-O-Bu3ManNAc), which intercept and increase flux through the sialic acid biosynthetic pathway with the indicated relative efficiencies (“R.E.” values) increasing sialylation of recombinant glycoproteins, such as mAbs. (B) Alternatively, cells can be supplemented with analogs containing non-natural chemical moieties (e.g., Ac4ManNAz or 1,3,4-O-Bu3ManNAz to install azide groups or Ac46-Thio-Fuc to install thiols). These functional groups, which do not naturally occur in glycans, constitute chemical handles for conjugation to small molecules including drugs, toxins, or imaging agents.
Paper: Improving Immunotherapy Through Glycodesign. Matthew J. Buettner, et al. Front Immunol. 2018;9:2485. PMC6224361, F8
Pathway figure: Glycoengineering mAbs for enhanced sialylation and glycan-targeted ADC production
